Organism: Homo sapiens
Source: DisGeNet, disease

Members (10):
1. AHR, CLN6, CLU, CYP1A2, IL1RN, MAPK3, RPS6KB1, SLC1A1, STAT3, TRIM63

Category: Atrophic